Pathway figure: Hereditary hemorrhagic telangiectasia (HHT) and the transforming growth factor beta (TGFB) signaling pathway in endothelial cells
Paper: Potential Second-Hits in Hereditary Hemorrhagic Telangiectasia. Carmelo Bernabeu, et al. J Clin Med. 2020 Nov;9(11):3571. PMC7694477, F1
Automatic matches of the figure's words to Homo sapiens gene names (unchecked): BMP10, GDF2, ENG, BMPR2, SMAD5, SMAD1, SMAD4, ID1

Caption: Hereditary hemorrhagic telangiectasia (HHT) and the transforming growth factor beta (TGF-β) signaling pathway in endothelial cells. Heterodimers of bone morphogenetic protein 9 (BMP9) and BMP10, among other members of the TGF-β family, bind to an endothelial cell surface receptor complex composed by the type I (R-I) receptor named ALK1 and the type II (R-II; BMPR2, ActR2A, ActR2B) receptor, both serine/threonine kinases, as well as the auxiliary receptor endoglin. The heterodimeric association between different R-I and R-II determines the specificity of the ligand signaling. Upon ligand binding, the R-II transphosphorylates ALK1, which subsequently propagates the signal by phosphorylating the receptor-regulated Smad (R-Smad) family of proteins, Smad1/5/8. Once phosphorylated (P-), R-Smads form heteromeric complexes with a cooperating homologue named Smad4 and translocate into the nucleus, where they regulate the transcriptional activity of different target genes, in turn modulating endothelial cell function. The involvement of other components of the TGF-β pathway has been omitted for simplification []. BMP9, Endoglin, ALK1, and Smad4 proteins are encoded by GDF2, ENG, ACVRL1, and MADH4 genes, whose pathogenic mutations give rise to HHT5, HHT1, HHT2, and JPHT, respectively. BMP, bone morphogenetic protein; GTM, general transcription machinery. Adapted from Ruiz-Llorente et al. [].
